Organism: Homo sapiens

Regulation collected from pathway and interaction resources:
- Signalling regulators without a cited paper, each activates [this gene product]: PMAIP1 [Wang]
- AR (Androgen receptor) regulates transcription of [this gene product] [HTRIdb; PMID 20610535]
- EPAS1 (Endothelial PAS domain-containing protein 1) regulates transcription of [this gene product] [PAZAR; PMID 20061373]
- FOXP3 (Forkhead box protein P3) regulates transcription of [this gene product] [HTRIdb; PMID 20554955]
- hsa-miR-155-5p targets the mRNA of [this gene product] [miRTarBase; PMID 18367535, 20427544]
- Binding partners, no direction known: YWHAE [SPIKE; PMID 20936779]; YWHAG [HINT, IntAct, SPIKE; PMID 33961781, 20936779]; YWHAZ [HINT, SPIKE; PMID 33961781, 20936779]

Intercellular roles and location: intracellular

Target: HIVEP2
Identifier: P31629
Protein name: Transcription factor HIVEP2